Compound: Eupatoroxin
KEGG compound C09443

Properties:
* Formula: C20H24O8
* Exact mass: 392.1471
* Mol weight: 392.40

Classification:
* Phytochemical compounds > Terpenoids > Sesquiterpenoids (C15) > Guaianolide

Cross-references:
* CAS: 20071-51-6
* PubChem: 11634
* KNApSAcK: C00003279
* NIKKAJI: J16.113F
